# SIL1

Organism: Saccharomyces cerevisiae S288C
Source: Gene Ontology annotations (SGD)

Targets (1):
- KAR2 (S000003571), Hsp70 family ATPase KAR2: target of adenyl-nucleotide exchange factor activity, direct assay, PMID 10958688

Regulator gene: S000005391, Sil1p
